# UDPglucose:salicyl-alcohol beta-D-glucosyltransferase
KEGG reaction R03558

[Equation]
UDP-glucose + Salicyl alcohol <=> UDP + Salicin

[Compounds]
* UDP (C00015, C9H14N2O12P2)
* UDP-glucose (C00029, C15H24N2O17P2)
* Salicin (C01451, C13H18O7)
* Salicyl alcohol (C02323, C7H8O2)

[Substrate-product pairs]
* UDP / UDP-glucose (RC00005)
* Salicin / Salicyl alcohol (RC00171)

[Enzymes]
* salicyl-alcohol beta-D-glucosyltransferase (EC 2.4.1.172)

[Cross-references]
* RHEA: 11515
